Regulog: IolR2 - Bacillales
Species: Bacillales
Database: RegPrecise 3
Biological process: Inositol utilization
Regulator family: LacI
Regulator type: Transcription factor
Regulation mode: repressor
Genomes: Geobacillus kaustophilus HTA426 (5 genes); Bacillus halodurans C-125 (10 genes)
Most common sites: GATGTAATCGATTACATC, TATGTAATCGATTACATA, AATGAAATCGATTTCAAT, AATGAAATCGATTACAAT

Regulated gene orthologs, most conserved first:
- iolR2 (Transcriptional regulator of inositol utilization): 1 of 2 genomes (GK2115)
- iolA (Methylmalonate-semialdehyde dehydrogenase [inositol] (EC 1.2.1.27)): 1 of 2 genomes (BH2312)
- yxlH (Probable inositol derivative MFS-type transporter): 1 of 2 genomes (BH2311)
- iolH (Glyceraldehyde-3-phosphate ketol-isomerase (EC 5.3.1.1)): 1 of 2 genomes (BH2310)
- iolB (5-deoxy-glucuronate isomerase (EC 5.3.1.-)): 1 of 2 genomes (BH2320)
- iolC (5-keto-2-deoxygluconokinase (EC 2.7.1.92)): 1 of 2 genomes (BH2319)
- iolD (3D-(3,5/4)-trihydroxycyclohexane-1,2-dione hydrolase): 1 of 2 genomes (BH2318)
- iolE (Inosose dehydratase (EC 4.2.1.44)): 1 of 2 genomes (BH2317)
- iolG (Myo-inositol 2-dehydrogenase 1 (EC 1.1.1.18)): 1 of 2 genomes (BH2316)
- iolI (Inosose isomerase (EC 5.3.99.-)): 1 of 2 genomes (BH2315)
- iolJ (5-keto-2-deoxy-D-gluconate-6 phosphate aldolase (EC 4.1.2.29)): 1 of 2 genomes (BH2314)
